MNXR116607: myo-inositol (1,3,4,5,6)-pentakisphosphate 1-phosphatase

Reaction: 1D-myo-inositol 3,4,5,6-tetrakisphosphate + phosphate = 1D-myo-inositol 1,3,4,5,6-pentakisphosphate + H2O
Mass and charge balanced.
Compounds:
- 1D-myo-inositol 3,4,5,6-tetrakisphosphate (MNXM1101893; chebi:57539), C6H8O18P4, charge -8, SMILES O=P([O-])([O-])O[C@H]1[C@H](OP(=O)([O-])[O-])[C@@H](OP(=O)([O-])[O-])[C@@H](O)[C@@H](O)[C@@H]1OP(=O)([O-])[O-]
- phosphate (MNXM9; chebi:43474), HO4P, charge -2, SMILES [H]OP(=O)([O-])[O-]
- 1D-myo-inositol 1,3,4,5,6-pentakisphosphate (MNXM1104075; chebi:57733), C6H7O21P5, charge -10, SMILES O=P([O-])([O-])O[C@@H]1[C@@H](OP(=O)([O-])[O-])[C@H](OP(=O)([O-])[O-])[C@H](O)[C@H](OP(=O)([O-])[O-])[C@H]1OP(=O)([O-])[O-]
- H2O (WATER; mnx:WATER), H2O, charge 0, SMILES [H]O[H]
EC numbers: 3.1.3; 3.1.3.-

The same reaction in each source database:
- MetaCyc RXN-10955: D-myo-inositol 1,3,4,5,6-pentakisphosphate + H2O => D-myo-inositol (3,4,5,6)-tetrakisphosphate + phosphate
- ModelSEED rxn21256 (myo-inositol (1,3,4,5,6)-pentakisphosphate 1-phosphatase; RXN-10955.c): H2O + Inositol 1,3,4,5,6-pentakisphosphate = Phosphate + Inositol 3,4,5,6-tetrakisphosphate
